VRG4 (SGD:S000003193)
Organism: Saccharomyces cerevisiae S288C
Type: Gene Ontology causal activity model

Annotated activities:
- VRG4 has GDP-mannose transmembrane transporter activity [direct assay: PMID 20576760]
- VRG4 acts in GDP-mannose transmembrane transport [mutant phenotype: PMID 9395539]
Other statements:
- VRG4 (located in Golgi apparatus) [direct assay: PMID 9395539]
- VRG4 (located in mitochondrion) [high throughput direct assay: PMID 16823961]